Organism: Homo sapiens (Human)

Member: E3 ubiquitin-protein ligase RNF8, gene RNF8, UniProt O76064, EC 2.3.2.27
  S-ubiquitinyl-[E2 ubiquitin-conjugating enzyme]-L-cysteine + [acceptor protein]-L-lysine = [E2 ubiquitin-conjugating enzyme]-L-cysteine + N(6)-ubiquitinyl-[acceptor protein]-L-lysine. PMID:23115235
  Location: Nucleus. Cytoplasm. Midbody. Chromosome, telomere
  Function: E3 ubiquitin-protein ligase that plays a key role in DNA damage signaling via 2 distinct roles: by mediating the 'Lys-63'-linked ubiquitination of histones H2A and H2AX and promoting the recruitment of DNA repair proteins at double-strand breaks (DSBs) sites, and by catalyzing 'Lys-48'-linked ubiquitination to remove target proteins from DNA damage sites. Following DNA DSBs, it is recruited to the sites of damage by ATM-phosphorylated MDC1 and catalyzes the 'Lys-63'-linked ubiquitination of histones H2A and H2AX, thereby promoting the formation of TP53BP1 and BRCA1 ionizing radiation-induced foci (IRIF) (PubMed:18001824, PubMed:18006705). Also controls the recruitment of UIMC1-BRCC3 (RAP80-BRCC36) and PAXIP1/PTIP to DNA damage sites (PubMed:18077395, PubMed:19202061). Promotes the recruitment of NBN to DNA damage sites by catalyzing 'Lys-6'-linked ubiquitination of NBN (PubMed:23115235). Also recruited at DNA interstrand cross-links (ICLs) sites and catalyzes 'Lys-63'-linked ubiquitination of histones H2A and H2AX, leading to recruitment of FAAP20/C1orf86 and Fanconi anemia (FA) complex, followed by interstrand cross-link repair. H2A ubiquitination also mediates the ATM-dependent transcriptional silencing at regions flanking DSBs in cis, a mechanism to avoid collision between transcription and repair intermediates. Promotes the formation of 'Lys-63'-linked polyubiquitin chains via interactions with the specific ubiquitin-conjugating UBE2N/UBC13 and ubiquitinates non-histone substrates such as PCNA. Substrates that are polyubiquitinated at 'Lys-63' are usually not targeted for degradation. Also catalyzes the formation of 'Lys-48'-linked polyubiquitin chains via interaction with the ubiquitin-conjugating UBE2L6/UBCH8, leading to degradation of substrate proteins such as CHEK2, JMJD2A/KDM4A and KU80/XRCC5: it is still unclear how the preference toward 'Lys-48'- versus 'Lys-63'-linked ubiquitination is regulated but it could be due to RNF8 ability to interact with specific E2 specific ligases. For instance, interaction with phosphorylated HERC2 promotes the association between RNF8 and UBE2N/UBC13 and favors the specific formation of 'Lys-63'-linked ubiquitin chains. Promotes non-homologous end joining (NHEJ) by promoting the 'Lys-48'-linked ubiquitination and degradation the of KU80/XRCC5. Following DNA damage, mediates the ubiquitination and degradation of JMJD2A/KDM4A in collaboration with RNF168, leading to unmask H4K20me2 mark and promote the recruitment of TP53BP1 at DNA damage sites (PubMed:11322894, PubMed:14981089, PubMed:17724460, PubMed:18001825, PubMed:18337245, PubMed:18948756, PubMed:19015238, PubMed:19124460, PubMed:19203578, PubMed:19203579, PubMed:20550933, PubMed:21558560, PubMed:21857671, PubMed:21911360, PubMed:22266820, PubMed:22373579, PubMed:22531782, PubMed:22705371, PubMed:22980979). Following DNA damage, mediates the ubiquitination and degradation of POLD4/p12, a subunit of DNA polymerase delta. In the absence of POLD4, DNA polymerase delta complex exhibits higher proofreading activity (PubMed:23233665). In addition to its function in damage signaling, also plays a role in higher-order chromatin structure by mediating extensive chromatin decondensation. Involved in the activation of ATM by promoting histone H2B ubiquitination, which indirectly triggers histone H4 'Lys-16' acetylation (H4K16ac), establishing a chromatin environment that promotes efficient activation of ATM kinase. Required in the testis, where it plays a role in the replacement of histones during spermatogenesis. At uncapped telomeres, promotes the joining of deprotected chromosome ends by inducing H2A ubiquitination and TP53BP1 recruitment, suggesting that it may enhance cancer development by aggravating telomere-induced genome instability in case of telomeric crisis. Promotes the assembly of RAD51 at DNA DSBs in the absence of BRCA1 and TP53BP1 Also involved in class switch recombination in immune system, via its role in regulation of DSBs repair (PubMed:22865450). May be required for proper exit from mitosis after spindle checkpoint activation and may regulate cytokinesis. May play a role in the regulation of RXRA-mediated transcriptional activity. Not involved in RXRA ubiquitination by UBE2E2 (PubMed:11322894, PubMed:14981089, PubMed:17724460, PubMed:18001825, PubMed:18337245, PubMed:18948756, PubMed:19015238, PubMed:19124460, PubMed:19203578, PubMed:19203579, PubMed:20550933, PubMed:21558560, PubMed:21857671, PubMed:21911360, PubMed:22266820, PubMed:22373579, PubMed:22531782, PubMed:22705371, PubMed:22980979).
  Evidence for the pathway: experimental (PMID:23115235)
Member: E3 ubiquitin-protein ligase RNFT1, gene RNFT1, UniProt Q5M7Z0, EC 2.3.2.27
  S-ubiquitinyl-[E2 ubiquitin-conjugating enzyme]-L-cysteine + [acceptor protein]-L-lysine = [E2 ubiquitin-conjugating enzyme]-L-cysteine + N(6)-ubiquitinyl-[acceptor protein]-L-lysine. PMID:27485036
  Location: Endoplasmic reticulum membrane; Multi-pass membrane protein
  Function: E3 ubiquitin-protein ligase that acts in the endoplasmic reticulum (ER)-associated degradation (ERAD) pathway, which targets misfolded proteins that accumulate in the endoplasmic reticulum (ER) for ubiquitination and subsequent proteasome-mediated degradation. Protects cells from ER stress-induced apoptosis.
  Evidence for the pathway: experimental (PMID:27485036)
Member: E3 ubiquitin-protein ligase SH3RF1, gene SH3RF1, UniProt Q7Z6J0, EC 2.3.2.27
  S-ubiquitinyl-[E2 ubiquitin-conjugating enzyme]-L-cysteine + [acceptor protein]-L-lysine = [E2 ubiquitin-conjugating enzyme]-L-cysteine + N(6)-ubiquitinyl-[acceptor protein]-L-lysine. PMID:15659549, PMID:19710010, PMID:20696164
  Location: Cytoplasm, perinuclear region. Cell projection, lamellipodium. Golgi apparatus, trans-Golgi network
Member: E3 ubiquitin-protein ligase SH3RF2, gene SH3RF2, UniProt Q8TEC5, EC 2.3.2.27
  S-ubiquitinyl-[E2 ubiquitin-conjugating enzyme]-L-cysteine + [acceptor protein]-L-lysine = [E2 ubiquitin-conjugating enzyme]-L-cysteine + N(6)-ubiquitinyl-[acceptor protein]-L-lysine. PMID:24130170
  Location: Nucleus
Member: E3 ubiquitin-protein ligase SH3RF3, gene SH3RF3, UniProt Q8TEJ3, EC 2.3.2.27
  S-ubiquitinyl-[E2 ubiquitin-conjugating enzyme]-L-cysteine + [acceptor protein]-L-lysine = [E2 ubiquitin-conjugating enzyme]-L-cysteine + N(6)-ubiquitinyl-[acceptor protein]-L-lysine. PMID:20696164
  Function: Has E3 ubiquitin-protein ligase activity.
Member: Sharpin, gene SHARPIN, UniProt Q9H0F6
  Location: Cytoplasm, cytosol. Synapse
  Function: Non-catalytic component of the LUBAC complex which conjugates linear polyubiquitin chains in a head-to-tail manner to substrates and plays a key role in NF-kappa-B activation and regulation of inflammation (PubMed:21455173, PubMed:21455180, PubMed:21455181). LUBAC conjugates linear polyubiquitin to IKBKG, RIPK1 and RIPK2 and is involved in activation of the canonical NF-kappa-B and the JNK signaling pathways (PubMed:21455173, PubMed:21455180, PubMed:21455181). Linear ubiquitination mediated by the LUBAC complex interferes with TNF-induced cell death and thereby prevents inflammation (PubMed:21455173, PubMed:21455180, PubMed:21455181). LUBAC is recruited to the TNF-R1 signaling complex (TNF-RSC) following polyubiquitination of TNF-RSC components by BIRC2 and/or BIRC3, and conjugates linear polyubiquitin to IKBKG, RIPK1 and possibly other components contributing to the stability of the complex (PubMed:21455173, PubMed:21455180, PubMed:21455181). The LUBAC complex is also involved in innate immunity by conjugating linear polyubiquitin chains at the surface of bacteria invading the cytosol to form the ubiquitin coat surrounding bacteria (PubMed:28481331). LUBAC is not able to initiate formation of the bacterial ubiquitin coat, and can only promote formation of linear polyubiquitins on pre-existing ubiquitin (PubMed:28481331). The bacterial ubiquitin coat acts as an 'eat-me' signal for xenophagy and promotes NF-kappa-B activation (PubMed:28481331). Together with OTULIN, the LUBAC complex regulates the canonical Wnt signaling during angiogenesis (PubMed:23708998).
  Evidence for the pathway: experimental (PMID:28481331)
Member: E3 ubiquitin-protein ligase SHPRH, gene SHPRH, UniProt Q149N8, EC 2.3.2.27, 3.6.4.-
  S-ubiquitinyl-[E2 ubiquitin-conjugating enzyme]-L-cysteine + [acceptor protein]-L-lysine = [E2 ubiquitin-conjugating enzyme]-L-cysteine + N(6)-ubiquitinyl-[acceptor protein]-L-lysine. PMID:17108083, PMID:17130289
  Function: E3 ubiquitin-protein ligase involved in DNA repair. Upon genotoxic stress, accepts ubiquitin from the UBE2N-UBE2V2 E2 complex and transfers it to 'Lys-164' of PCNA which had been monoubiquitinated by UBE2A/B-RAD18, promoting the formation of non-canonical poly-ubiquitin chains linked through 'Lys-63'.
Member: E3 ubiquitin-protein ligase SIAH1, gene SIAH1, UniProt Q8IUQ4, EC 2.3.2.27
  S-ubiquitinyl-[E2 ubiquitin-conjugating enzyme]-L-cysteine + [acceptor protein]-L-lysine = [E2 ubiquitin-conjugating enzyme]-L-cysteine + N(6)-ubiquitinyl-[acceptor protein]-L-lysine. PMID:19224863, PMID:28546513
  Regulation: Inhibited by interaction with SNCAIP (isoform 2, but not isoform 1). May be inhibited by interaction with PEG10.
  Location: Cytoplasm. Nucleus
  Evidence for the pathway: experimental (PMID:19224863, PMID:28546513)
Member: E3 ubiquitin-protein ligase SIAH2, gene SIAH2, UniProt O43255, EC 2.3.2.27
  S-ubiquitinyl-[E2 ubiquitin-conjugating enzyme]-L-cysteine + [acceptor protein]-L-lysine = [E2 ubiquitin-conjugating enzyme]-L-cysteine + N(6)-ubiquitinyl-[acceptor protein]-L-lysine.
  Regulation: Inhibited by interaction with SNCAIP (isoform 2, but not isoform 1). May be inhibited by interaction with PEG10.
  Location: Cytoplasm. Nucleus
Member: S-phase kinase-associated protein 1, gene SKP1, UniProt P63208
  Regulation: In oocytes and preimplantation embryos, SCF ubiquitin ligase complexes are maintained inactive by cytoplasmic lattices.
  Location: Chromosome, centromere
  Function: Essential component of the SCF (SKP1-CUL1-F-box protein) ubiquitin ligase complex, which mediates the ubiquitination of proteins involved in cell cycle progression, signal transduction and transcription (PubMed:41577659). In the SCF complex, serves as an adapter that links the F-box protein to CUL1 (PubMed:41577659). The E3 ubiquitin-protein ligase activity is regulated by the COP9 signalosome (CSN), which restores the ligase to its inactive state and resets the ligase for substrate recognition by reversing the activating neddylation on the cullin (PubMed:41577659). The functional specificity of the SCF complex depends on the F-box protein as substrate recognition component (PubMed:41577659). SCF(BTRC) and SCF(FBXW11) direct ubiquitination of CTNNB1 and participate in Wnt signaling. SCF(FBXW11) directs ubiquitination of phosphorylated NFKBIA. SCF(BTRC) directs ubiquitination of NFKBIB, NFKBIE, ATF4, SMAD3, SMAD4, CDC25A, FBXO5, CEP68 and probably NFKB2 (PubMed:25704143). SCF(SKP2) directs ubiquitination of phosphorylated CDKN1B/p27kip and is involved in regulation of G1/S transition. SCF(SKP2) directs ubiquitination of ORC1, CDT1, RBL2, ELF4, CDKN1A, RAG2, FOXO1A, and probably MYC and TAL1. SCF(FBXW7) directs ubiquitination of cyclin E, NOTCH1 released notch intracellular domain (NICD), and probably PSEN1. SCF(FBXW2) directs ubiquitination of GCM1. SCF(FBXO32) directs ubiquitination of MYOD1. SCF(FBXO7) directs ubiquitination of BIRC2 and DLGAP5. SCF(FBXO33) directs ubiquitination of YBX1. SCF(FBXO11) directs ubiquitination of BCL6 and DTL but does not seem to direct ubiquitination of TP53. SCF(BTRC) mediates the ubiquitination of NFKBIA at 'Lys-21' and 'Lys-22'; the degradation frees the associated NFKB1-RELA dimer to translocate into the nucleus and to activate transcription. SCF(CCNF) directs ubiquitination of CCP110. SCF(FBXL3) and SCF(FBXL21) direct ubiquitination of CRY1 and CRY2. SCF(FBXO9) directs ubiquitination of TTI1 and TELO2. SCF(FBXO10) directs ubiquitination of BCL2. Core component of the Cul7-RING(FBXW8) ubiquitin ligase complex, which mediates the ubiquitination and subsequent proteasomal degradation of target proteins (PubMed:35982156). Also acts as a core component of the Cul1-RING(FBXL4) ubiquitin ligase complex, which mediates the ubiquitination and subsequent proteasomal degradation of BNIP3 and BNI3L (PubMed:36896912). Cooperates with FBXO47 to promote centromere pairing and prevent premature chromosome desynapsis during meiotic prophase I (By similarity).
  Evidence for the pathway: experimental (PMID:41577659)
Member: S-phase kinase-associated protein 2, gene SKP2, UniProt Q13309
  Location: Cytoplasm. Nucleus
  Function: Substrate recognition component of a SCF (SKP1-CUL1-F-box protein) E3 ubiquitin-protein ligase complex which mediates the ubiquitination and subsequent proteasomal degradation of target proteins involved in cell cycle progression, signal transduction and transcription (PubMed:9736735, PubMed:11931757, PubMed:12435635, PubMed:12769844, PubMed:12840033, PubMed:15342634, PubMed:15668399, PubMed:15949444, PubMed:16103164, PubMed:16262255, PubMed:16581786, PubMed:16951159, PubMed:17908926, PubMed:17962192, PubMed:22464731, PubMed:22770219, PubMed:32267835). The E3 ubiquitin-protein ligase activity is regulated by the COP9 signalosome (CSN), which restores the ligase to its inactive state and resets the ligase for substrate recognition by reversing the activating neddylation on the cullin (PubMed:41577659). Specifically recognizes phosphorylated CDKN1B/p27kip and is involved in regulation of G1/S transition (By similarity). Degradation of CDKN1B/p27kip also requires CKS1 (By similarity). Recognizes target proteins ORC1, CDT1, RBL2, KMT2A/MLL1, CDK9, RAG2, NBN, FOXO1, UBP43, YTHDF2, and probably MYC, TOB1 and TAL1 (PubMed:11931757, PubMed:12435635, PubMed:12769844, PubMed:12840033, PubMed:15342634, PubMed:15668399, PubMed:15949444, PubMed:16103164, PubMed:16581786, PubMed:16951159, PubMed:17908926, PubMed:17962192, PubMed:22464731, PubMed:32267835). Degradation of TAL1 also requires STUB1 (PubMed:17962192). Recognizes CDKN1A in association with CCNE1 or CCNE2 and CDK2 (PubMed:9736735, PubMed:16262255). Promotes ubiquitination and destruction of CDH1 in a CK1-dependent manner, thereby regulating cell migration (PubMed:22770219). Following phosphorylation in response to DNA damage, mediates 'Lys-63'-linked ubiquitination of NBN, promoting ATM recruitment to DNA damage sites and DNA repair via homologous recombination (PubMed:22464731).
  Function: Through the ubiquitin-mediated proteasomal degradation of hepatitis C virus non-structural protein 5A, has an antiviral activity towards that virus.
  Evidence for the pathway: experimental (PMID:22464731, PMID:41577659)
Member: E3 ubiquitin-protein ligase SMURF1, gene SMURF1, UniProt Q9HCE7, EC 2.3.2.26
  S-ubiquitinyl-[E2 ubiquitin-conjugating enzyme]-L-cysteine + [acceptor protein]-L-lysine = [E2 ubiquitin-conjugating enzyme]-L-cysteine + N(6)-ubiquitinyl-[acceptor protein]-L-lysine. PMID:19937093
  Location: Cytoplasm. Cell membrane; Peripheral membrane protein; Cytoplasmic side
  Evidence for the pathway: experimental (PMID:19937093)
Member: E3 ubiquitin-protein ligase SMURF2, gene SMURF2, UniProt Q9HAU4, EC 2.3.2.26
  S-ubiquitinyl-[E2 ubiquitin-conjugating enzyme]-L-cysteine + [acceptor protein]-L-lysine = [E2 ubiquitin-conjugating enzyme]-L-cysteine + N(6)-ubiquitinyl-[acceptor protein]-L-lysine. PMID:11016919, PMID:38016474
  Regulation: Activated by NDFIP1- and NDFIP2-binding.
  Location: Nucleus. Cytoplasm. Cell membrane. Membrane raft
  Function: E3 ubiquitin-protein ligase which accepts ubiquitin from an E2 ubiquitin-conjugating enzyme in the form of a thioester and then directly transfers the ubiquitin to targeted substrates (PubMed:11016919, PubMed:38016474). Interacts with SMAD7 to trigger SMAD7-mediated transforming growth factor beta/TGF-beta receptor ubiquitin-dependent degradation, thereby down-regulating TGF-beta signaling (PubMed:11163210, PubMed:12717440, PubMed:21791611). In addition, interaction with SMAD7 activates autocatalytic degradation, which is prevented by interaction with AIMP1 (PubMed:18448069). Also forms a stable complex with TGF-beta receptor-mediated phosphorylated SMAD1, SMAD2 and SMAD3, and targets SMAD1 and SMAD2 for ubiquitination and proteasome-mediated degradation (PubMed:11016919, PubMed:11158580, PubMed:11389444). SMAD2 may recruit substrates, such as SNON, for ubiquitin-dependent degradation (PubMed:11389444). Negatively regulates TGFB1-induced epithelial-mesenchymal transition and myofibroblast differentiation (PubMed:30696809). Acts as an activator of ferroptosis by mediating ubiquitination and degradation of GSTP1, thereby preventing detoxification of 4-hydroxynonenal (4-HNE) reactive aldehyde (PubMed:38016474). Acts as a positive regulator of smoothened signaling pathway by mediating ubiquitination of PTCH1, leading to endocytosis and lysosomal degradation of PTCH1 (By similarity).
  Function: (Microbial infection) In case of filoviruses Ebola/EBOV and Marburg/MARV infection, the complex formed by viral matrix protein VP40 and SMURF2 facilitates virus budding.
  Evidence for the pathway: experimental (PMID:11016919, PMID:38016474)
Member: Suppressor of cytokine signaling 1, gene SOCS1, UniProt O15524
  Location: Nucleus. Cytoplasmic vesicle
  Function: Essential negative regulator of type I and type II interferon (IFN) signaling, as well as that of other cytokines, including IL2, IL4, IL6 and leukemia inhibitory factor (LIF) (PubMed:32499645, PubMed:33087723). Down-regulates cytokine signaling by inhibiting the JAK/STAT signaling pathway. Acts by binding to JAK proteins and to IFNGR1 and inhibiting their kinase activity. In vitro, suppresses Tec protein-tyrosine activity (PubMed:9341160). Regulates IFN-gamma (IFNG)-mediated sensory neuron survival (By similarity). Probable substrate recognition component of an ECS (Elongin BC-CUL2/5-SOCS-box protein) E3 ubiquitin ligase complex which mediates the ubiquitination and subsequent proteasomal degradation of target proteins (PubMed:11278610, PubMed:11313480).
Member: Suppressor of cytokine signaling 2, gene SOCS2, UniProt O14508
  Regulation: Substrate-binding is prevented by the covalent inhibitor MN551 that cross-links with Cys-111 (PubMed:37816714). Also inhibited by a MN551 derivative, MN714, which contains a pivaloyloxymethyl that allows cell permeability (PubMed:37816714).
  Location: Cytoplasm
  Function: Substrate-recognition component of a cullin-5-RING E3 ubiquitin-protein ligase complex (ECS complex, also named CRL5 complex), which mediates the ubiquitination and subsequent proteasomal degradation of target proteins, such as EPOR and GHR (PubMed:11781573, PubMed:21980433, PubMed:25505247, PubMed:31182716, PubMed:34857742). Specifically recognizes and binds phosphorylated proteins via its SH2 domain, promoting their ubiquitination (PubMed:21980433, PubMed:25505247, PubMed:31182716, PubMed:34857742, PubMed:37816714). The ECS(SOCS2) complex acts as a key regulator of growth hormone receptor (GHR) levels by mediating ubiquitination and degradation of GHR, following GHR phosphorylation by JAK2 (PubMed:21980433, PubMed:25505247, PubMed:34857742). The ECS(SOCS2) also catalyzes ubiquitination and degradation of JAK2-phosphorylated EPOR (PubMed:11781573).
  Evidence for the pathway: experimental (PMID:11781573, PMID:21980433, PMID:25505247, PMID:31182716, PMID:34857742)
Member: Suppressor of cytokine signaling 3, gene SOCS3, UniProt O14543
  Function: SOCS family proteins form part of a classical negative feedback system that regulates cytokine signal transduction. SOCS3 is involved in negative regulation of cytokines that signal through the JAK/STAT pathway (PubMed:16459330). Inhibits signal transduction by binding to transmembrane signaling receptors including IL6ST/gp130, LIFR, EPOR, INSR, IL12RB2, CSF3R/G-CSF-R and LEPR. Binding to JAK2 inhibits its kinase activity and regulates IL6 signaling. Suppresses fetal liver erythropoiesis. Regulates onset and maintenance of allergic responses mediated by T-helper type 2 cells (By similarity). Probable substrate recognition component of a SCF-like ECS (Elongin BC-CUL2/5-SOCS-box protein) E3 ubiquitin-protein ligase complex which mediates the ubiquitination and subsequent proteasomal degradation of target proteins (PubMed:15601820). Upon OSM stimulation, negatively regulates the JAK-STAT signaling mediated through type II OSM receptor complex by interacting directly with JAK1 (PubMed:16459330).
Member: Suppressor of cytokine signaling 4, gene SOCS4, UniProt Q8WXH5
  Function: SOCS family proteins form part of a classical negative feedback system that regulates cytokine signal transduction. Substrate-recognition component of a SCF-like ECS (Elongin BC-CUL2/5-SOCS-box protein) E3 ubiquitin-protein ligase complex which mediates the ubiquitination and subsequent proteasomal degradation of target proteins. Inhibits EGF signaling by mediating the degradation of the Tyr-phosphorylated EGF receptor/EGFR.
Member: Suppressor of cytokine signaling 5, gene SOCS5, UniProt O75159
  Function: SOCS family proteins form part of a classical negative feedback system that regulates cytokine signal transduction. May be a substrate-recognition component of a SCF-like ECS (Elongin BC-CUL2/5-SOCS-box protein) E3 ubiquitin-protein ligase complex which mediates the ubiquitination and subsequent proteasomal degradation of target proteins. Inhibits for instance EGF signaling by mediating the degradation of the EGF receptor/EGFR. Involved in the regulation of T-helper cell differentiation by inhibiting of the IL4 signaling pathway which promotes differentiation into the Th2 phenotype. Can also partially inhibit IL6 and LIF signaling.
Member: Suppressor of cytokine signaling 6, gene SOCS6, UniProt O14544
  Function: SOCS family proteins form part of a classical negative feedback system that regulates cytokine signal transduction. May be a substrate recognition component of a SCF-like ECS (Elongin BC-CUL2/5-SOCS-box protein) E3 ubiquitin-protein ligase complex which mediates the ubiquitination and subsequent proteasomal degradation of target proteins (By similarity). Regulates KIT degradation by ubiquitination of the tyrosine-phosphorylated receptor.
Member: Suppressor of cytokine signaling 7, gene SOCS7, UniProt O14512
  Location: Cytoplasm. Nucleus. Cell membrane; Peripheral membrane protein; Cytoplasmic side
  Function: Substrate-recognition component of a cullin-5-RING E3 ubiquitin-protein ligase complex (ECS complex, also named CRL5 complex), which mediates the ubiquitination and subsequent proteasomal degradation of target proteins, such as DAB1 and IRS1 (PubMed:16127460). Specifically recognizes and binds phosphorylated proteins via its SH2 domain, promoting their ubiquitination (By similarity). The ECS(SOCS7) complex acts as a key regulator of reelin signaling by mediating ubiquitination and degradation of phosphorylated DAB1 in the cortical plate of the developing cerebral cortex, thereby regulating neuron positioning during cortex development (By similarity). Functions in insulin signaling and glucose homeostasis through IRS1 ubiquitination and subsequent proteasomal degradation (PubMed:16127460). Also inhibits prolactin, growth hormone and leptin signaling by preventing STAT3 and STAT5 activation, sequestering them in the cytoplasm and reducing their binding to DNA (PubMed:15677474).
  Evidence for the pathway: experimental (PMID:16127460)
Member: Speckle-type POZ protein, gene SPOP, UniProt O43791
  Location: Nucleus. Nucleus speckle. Cytoplasm
  Function: Component of a cullin-RING-based BCR (BTB-CUL3-RBX1) E3 ubiquitin-protein ligase complex that mediates the ubiquitination of target proteins, leading most often to their proteasomal degradation. In complex with CUL3, involved in ubiquitination and proteasomal degradation of BRMS1, DAXX, PDX1/IPF1, GLI2 and GLI3. In complex with CUL3, involved in ubiquitination of MACROH2A1 and BMI1; this does not lead to their proteasomal degradation. Inhibits transcriptional activation of PDX1/IPF1 targets, such as insulin, by promoting PDX1/IPF1 degradation. The cullin-RING-based BCR (BTB-CUL3-RBX1) E3 ubiquitin-protein ligase complex containing homodimeric SPOP has higher ubiquitin ligase activity than the complex that contains the heterodimer formed by SPOP and SPOPL. Involved in the regulation of bromodomain and extra-terminal motif (BET) proteins BRD2, BRD3, BRD4 stability (PubMed:32109420). Plays an essential role for proper translation, but not for their degradation, of critical DNA replication licensing factors CDT1 and CDC6, thereby participating in DNA synthesis and cell proliferation (PubMed:36791496). Regulates interferon regulatory factor 1/IRF1 proteasomal turnover by targeting S/T-rich degrons in IRF1 (PubMed:37622993). Facilitates the lysosome-dependent degradation of enterovirus EV71 protease 2A by inducing its 'Lys-48'-linked polyubiquitination, which ultimately restricts EV71 replication (PubMed:37796126). Acts as an antiviral factor also against hepatitis B virus/HBV by promoting ubiquitination and subsequent degradation of HNF1A (PubMed:38018242). In turn, inhibits HBV transcription and replication by preventing HNF1A stimulating activity of HBV preS1 promoter and enhancer II (PubMed:38018242). Involved in ubiquitination of BRDT and promotes its degradation, thereby regulates histone removal in early condensing spermatids prior to histone-to-protamine exchange (By similarity).
  Evidence for the pathway: experimental (PMID:14528312, PMID:15897469, PMID:16524876, PMID:19818708, PMID:22085717, PMID:22632832, PMID:32109420)
Member: Speckle-type POZ protein-like, gene SPOPL, UniProt Q6IQ16
  Location: Nucleus
  Function: Component of a cullin-RING-based BCR (BTB-CUL3-RBX1) E3 ubiquitin-protein ligase complex that mediates the ubiquitination and subsequent proteasomal degradation of target proteins, but with relatively low efficiency. Cullin-RING-based BCR (BTB-CUL3-RBX1) E3 ubiquitin-protein ligase complexes containing homodimeric SPOPL or the heterodimer formed by SPOP and SPOPL are less efficient than ubiquitin ligase complexes containing only SPOP. May function to down-regulate the activity of cullin-RING-based BCR (BTB-CUL3-RBX1) E3 ubiquitin-protein ligase complexes that contain SPOP.
Member: SPRY domain-containing SOCS box protein 1, gene SPSB1, UniProt Q96BD6
  Location: Cytoplasm. Cytoplasm, cytosol
  Function: Substrate recognition component of a SCF-like ECS (Elongin BC-CUL2/5-SOCS-box protein) E3 ubiquitin-protein ligase complex which mediates the ubiquitination and subsequent proteasomal degradation of target proteins (PubMed:15601820, PubMed:21199876). Negatively regulates nitric oxide (NO) production and limits cellular toxicity in activated macrophages by mediating the ubiquitination and proteasomal degradation of NOS2 (PubMed:21199876). Acts as a bridge which links NOS2 with the ECS E3 ubiquitin ligase complex components ELOC and CUL5 (PubMed:21199876).
Member: SPRY domain-containing SOCS box protein 2, gene SPSB2, UniProt Q99619
  Location: Cytoplasm. Cytoplasm, cytosol
  Function: Substrate recognition component of a SCF-like ECS (Elongin BC-CUL2/5-SOCS-box protein) E3 ubiquitin-protein ligase complex which mediates the ubiquitination and subsequent proteasomal degradation of target proteins (PubMed:15601820, PubMed:21199876). Negatively regulates nitric oxide (NO) production and limits cellular toxicity in activated macrophages by mediating the ubiquitination and proteasomal degradation of NOS2 (PubMed:21199876). Acts as a bridge which links NOS2 with the ECS E3 ubiquitin ligase complex components ELOC and CUL5 (PubMed:21199876).
Member: SPRY domain-containing SOCS box protein 3, gene SPSB3, UniProt Q6PJ21
  Location: Nucleus
  Function: Substrate-recognition component of a cullin-5-RING E3 ubiquitin-protein ligase complex (ECS complex, also named CRL5 complex), which mediates the ubiquitination and subsequent proteasomal degradation of target proteins, such as CGAS and SNAI1 (PubMed:29059170, PubMed:38418882). The ECS(SPSB3) complex catalyzes 'Lys-48'-linked ubiquitination of nuclear CGAS in cycling cells, leading to its degradation (PubMed:38418882). Recognizes and binds nucleosome-bound CGAS: ubiquitination and degradation of nuclear CGAS during G1 and G2 phases is required to promote low intranuclear CGAS abundance before the next mitotic cycle (PubMed:38418882). The ECS(SPSB3) complex also mediates ubiquitination and degradation of phosphorylated SNAI1 (PubMed:29059170).
  Evidence for the pathway: experimental (PMID:29059170, PMID:38418882)
Member: SPRY domain-containing SOCS box protein 4, gene SPSB4, UniProt Q96A44
  Location: Cytoplasm. Cytoplasm, cytosol
  Function: Substrate recognition component of a SCF-like ECS (Elongin BC-CUL2/5-SOCS-box protein) E3 ubiquitin-protein ligase complex which mediates the ubiquitination and subsequent proteasomal degradation of target proteins (PubMed:15601820, PubMed:21199876). Negatively regulates nitric oxide (NO) production and limits cellular toxicity in activated macrophages by mediating the ubiquitination and proteasomal degradation of NOS2 (PubMed:21199876). Acts as a bridge which links NOS2 with the ECS E3 ubiquitin ligase complex components ELOC and CUL5 (PubMed:21199876). Diminishes EphB2-dependent cell repulsive responses by mediating the ubiquitination and degradation of EphB2/CTF2 (PubMed:28931592). Regulates cellular clock function by mediating the ubiquitin/proteasome-dependent degradation of the circadian transcriptional repressor NR1D1 (PubMed:26392558).
Member: E3 ubiquitin-protein ligase CHIP, gene STUB1, UniProt Q9UNE7, EC 2.3.2.27
  S-ubiquitinyl-[E2 ubiquitin-conjugating enzyme]-L-cysteine + [acceptor protein]-L-lysine = [E2 ubiquitin-conjugating enzyme]-L-cysteine + N(6)-ubiquitinyl-[acceptor protein]-L-lysine. PMID:11557750, PMID:15466472, PMID:24043303
  Location: Cytoplasm. Nucleus. Mitochondrion
  Evidence for the pathway: experimental (PMID:11557750, PMID:15466472, PMID:26900751)
Member: E3 ubiquitin-protein ligase synoviolin, gene SYVN1, UniProt Q86TM6, EC 2.3.2.27
  S-ubiquitinyl-[E2 ubiquitin-conjugating enzyme]-L-cysteine + [acceptor protein]-L-lysine = [E2 ubiquitin-conjugating enzyme]-L-cysteine + N(6)-ubiquitinyl-[acceptor protein]-L-lysine. PMID:12646171, PMID:12975321, PMID:14593114, PMID:17059562, PMID:17141218, PMID:17170702, PMID:37720101
  Location: Endoplasmic reticulum membrane; Multi-pass membrane protein
  Function: E3 ubiquitin-protein ligase which accepts ubiquitin specifically from endoplasmic reticulum-associated UBC7 E2 ligase and transfers it to substrates, promoting their degradation (PubMed:12459480, PubMed:12646171, PubMed:12975321, PubMed:14593114, PubMed:16289116, PubMed:16847254, PubMed:17059562, PubMed:17141218, PubMed:17170702, PubMed:22607976, PubMed:27827840, PubMed:26471130, PubMed:28827405, PubMed:37720101). Component of the endoplasmic reticulum quality control (ERQC) system also called ER-associated degradation (ERAD) involved in ubiquitin-dependent degradation of misfolded endoplasmic reticulum proteins (PubMed:12459480, PubMed:12646171, PubMed:12975321, PubMed:14593114, PubMed:16289116, PubMed:16847254, PubMed:17059562, PubMed:17141218, PubMed:17170702, PubMed:22607976, PubMed:26471130, PubMed:28842558). Also promotes the degradation of normal but naturally short-lived proteins such as SGK. Protects cells from ER stress-induced apoptosis. Protects neurons from apoptosis induced by polyglutamine-expanded huntingtin (HTT) or unfolded GPR37 by promoting their degradation (PubMed:17141218). Sequesters p53/TP53 in the cytoplasm and promotes its degradation, thereby negatively regulating its biological function in transcription, cell cycle regulation and apoptosis (PubMed:17170702). In normal conditions, mediates the ubiquitination and subsequent degradation of cytoplasmic NFE2L1 (PubMed:37720101). Under stress conditions, mediates ubiquitination of retrotranslocated NFE2L1, promoting NFE2L1 cleavage and activation (PubMed:37720101). During the early stage of B cell development, required for degradation of the pre-B cell receptor (pre-BCR) complex, hence supporting further differentiation into mature B cells (By similarity).
  Evidence for the pathway: experimental (PMID:12459480, PMID:16289116, PMID:16847254, PMID:17059562, PMID:22607976, PMID:26471130, PMID:37720101)
Member: E3 ubiquitin-protein ligase TM129, gene TMEM129, UniProt A0AVI4, EC 2.3.2.27
  S-ubiquitinyl-[E2 ubiquitin-conjugating enzyme]-L-cysteine + [acceptor protein]-L-lysine = [E2 ubiquitin-conjugating enzyme]-L-cysteine + N(6)-ubiquitinyl-[acceptor protein]-L-lysine.
  Location: Endoplasmic reticulum membrane; Multi-pass membrane protein
  Function: E3 ubiquitin-protein ligase involved in ER-associated protein degradation, preferentially associates with the E2 enzyme UBE2J2. Exploited by viral US11 proteins to mediate HLA class I proteins degradation.
Member: BTB/POZ domain-containing adapter for CUL3-mediated RhoA degradation protein 2, gene TNFAIP1, UniProt Q13829
  Location: Cytoplasm. Nucleus. Endosome
  Function: Substrate-specific adapter of a BCR (BTB-CUL3-RBX1) E3 ubiquitin-protein ligase complex involved in regulation of cytoskeleton structure. The BCR(TNFAIP1) E3 ubiquitin ligase complex mediates the ubiquitination of RHOA, leading to its degradation by the proteasome, thereby regulating the actin cytoskeleton and cell migration. Its interaction with RHOB may regulate apoptosis. May enhance the PCNA-dependent DNA polymerase delta activity.
Member: TNF receptor-associated factor 2, gene TRAF2, UniProt Q12933, EC 2.3.2.27
  S-ubiquitinyl-[E2 ubiquitin-conjugating enzyme]-L-cysteine + [acceptor protein]-L-lysine = [E2 ubiquitin-conjugating enzyme]-L-cysteine + N(6)-ubiquitinyl-[acceptor protein]-L-lysine. PMID:20577214, PMID:28489822
  Regulation: Has very low E3 ubiquitin ligase activity in the absence of sphingosine-1-phosphate. E3 ubiquitin ligase activity is strongly activated by cytoplasmic sphingosine-1-phosphate.
  Location: Cytoplasm
  Function: E3 ubiquitin-protein ligase that regulates activation of NF-kappa-B and JNK and plays a central role in the regulation of cell survival and apoptosis (PubMed:10346818, PubMed:11784851, PubMed:12917689, PubMed:15383523, PubMed:18981220, PubMed:19150425, PubMed:19810754, PubMed:19918265, PubMed:19937093, PubMed:20047764, PubMed:20064526, PubMed:20385093, PubMed:20577214, PubMed:22212761). Catalyzes 'Lys-63'-linked ubiquitination of target proteins, such as BIRC3, IKBKE, MLST8, RIPK1 and TICAM1 (PubMed:23453969, PubMed:28489822). Is an essential constituent of several E3 ubiquitin-protein ligase complexes, where it promotes the ubiquitination of target proteins by bringing them into contact with other E3 ubiquitin ligases (PubMed:15383523, PubMed:18981220). Regulates BIRC2 and BIRC3 protein levels by inhibiting their autoubiquitination and subsequent degradation; this does not depend on the TRAF2 RING-type zinc finger domain (PubMed:11907583, PubMed:19506082). Plays a role in mediating activation of NF-kappa-B by EIF2AK2/PKR (PubMed:15121867). In complex with BIRC2 or BIRC3, promotes ubiquitination of IKBKE (PubMed:23453969). Acts as a regulator of mTORC1 and mTORC2 assembly by mediating 'Lys-63'-linked ubiquitination of MLST8, thereby inhibiting formation of the mTORC2 complex, while facilitating assembly of the mTORC1 complex (PubMed:28489822). Required for normal antibody isotype switching from IgM to IgG (By similarity).
  Evidence for the pathway: experimental (PMID:28489822)

Pathway: protein ubiquitination (protein modification) in Homo sapiens (Human). (part 10 of 13)
